Reaction: (R)-lactate (MNXM1371362) + Acceptor (MNXM8975) = pyruvate (MNXM23) + a reduced two electron carrier (MNXM36)
Not balanced or not checked.
Compounds:
- (R)-lactate (MNXM1371362; chebi:16004), C3H5O3, charge -1, SMILES C[C@@H](O)C(=O)[O-]
- Acceptor (MNXM8975; keggC:C00028)
- pyruvate (MNXM23; chebi:15361), C3H3O3, charge -1, SMILES CC(=O)C(=O)[O-]
- a reduced two electron carrier (MNXM36; metacycM:Donor-H2), H4*, charge 0, SMILES [H][*]([H])([H])[H]

The same reaction in each source database:
- MetaCyc: (R)-lactate + an oxidized electron carrier => pyruvate + a reduced two electron carrier
- ModelSEED: D-Lactate + Acceptor = Pyruvate + Donor-H2

Names: D-2-hydroxy acid dehydrogenase; (R)-2-hydroxy-acid:(acceptor) 2-oxidoreductase; (R)-2-hydroxy-acid:acceptor 2-oxidoreductase; D-2-HYDROXY-ACID-DEHYDROGENASE-RXN.c; D-2-hydroxy-acid dehydrogenase; D-2-HYDROXY-ACID-DEHYDROGENASE-RXN.d; D-lactate dehydrogenase (acceptor)
EC numbers: 1.1.99.6 (D-lactate dehydrogenase (acceptor))
Source identifiers: MetaCyc D-2-HYDROXY-ACID-DEHYDROGENASE-RXN, ModelSEED rxn19363, ModelSEED rxn38068
MetaNetX MNXR115800
